AVP
Organism: Homo sapiens
Source: CellChatDB, pathway

Members (4):
1. AVP, AVPR1A, AVPR1B, AVPR2